Lipid-A-1-4prime-2-aminoethyl-PP (cpd36335) in ModelSEED biochemistry

formula C98H188N4O31P4, charge -2; SMILES CCCCCCCCCCCCCC(=O)O[C@H](CCCCCCCCCCC)CC(=O)O[C@@H]1[C@@H](NC(=O)C[C@@H](CCCCCCCCCCC)OC(=O)CCCCCCCCCCC)[C@H](OC[C@H]2O[C@H](OP(=O)([O-])OP(=O)([O-])OCC[NH3+])[C@H](NC(=O)C[C@H](O)CCCCCCCCCCC)[C@@H](OC(=O)C[C@H](O)CCCCCCCCCCC)[C@@H]2O)O[C@H](CO)[C@H]1OP(=O)([O-])OP(=O)([O-])OCC[NH3+]; InChIKey DLIPKPGPWQYBIG-QCNFZHBJSA-L

Synonyms: lipid A 1,4'-bis(2-aminoethyl diphosphate) (E. coli); lipid A 1,4'-bis(2-aminoethyl diphosphate)

MetaCyc Lipid-A-1-4prime-2-aminoethyl-PP; ChEBI 87096

Formed in:
- H+ + L-1-PHOSPHATIDYL-ETHANOLAMINE + Lipid-A-1-2-aminoethyl-PP <=> 1,2-Diacyl-sn-glycerol + Lipid-A-1-4prime-2-aminoethyl-PP (rxn43193, EC 2.7.8.43)
- H+ + Lipid-A-1-2-aminoethyl-PP + a 1,2-diacyl-sn-glycero-3-phosphoethanolamine <=> Lipid-A-1-4prime-2-aminoethyl-PP + a 1,2-diacyl-sn-glycerol (rxn52368)